Lysine metabolism in Escherichia coli NA114
Subsystem of iECNA114_1301, a genome-scale metabolic model of Escherichia coli NA114. It holds 3 reactions and 3 genes.
The model file names no subsystems; reactions are grouped by the subsystem or pathway that their identifiers have in BiGG, VMH, KEGG or MetaCyc, so a group may be only a fragment of its pathway.

- 2 H2O + NAD+ + Piperideine => 5-Aminopentanoate + H+ + NADH in the cytosol. Piperideine dehydrogenase (EC 1.5.1), encoded by yhaE [ECNA114_3206].
- H2O + NAD+ + 5-Oxopentanoate <=> Glutarate + 2 H+ + NADH in the cytosol. Glutarate-semialdehyde:NAD+ oxidoreductase (EC 1.2.1.20), encoded by gabD [ECNA114_2692].
- ATP + CoA + Glutarate => ADP + Glutaryl-CoA mitochondria + Phosphate in the cytosol. Glutaryl-CoA synthetase (EC 6.2.1.6), encoded by sucD [ECNA114_0664].